FAM95B1 (Homo sapiens): relations recorded in Comparative Toxicogenomics Database

FAM95B1 is affected by 2,3,7,8-tetrachlorodibenzodioxine [PMID 22574217]; cadmium dichloride [PMID 26472689]; propofol [PMID 35238236].